EC 3.7.1.5, acylpyruvate hydrolase (SABIO-RK enzyme)
Other names: 3-acylpyruvate acylhydrolase
Class: Hydrolases > Acting on carbon-carbon bonds > In ketonic substances

Reactions measured:
- H2O + 3-Acylpyruvate <-> Pyruvate + Carboxylate
- H2O + 3-Fumarylpyruvate <-> Pyruvate + Fumarate
- H2O + Acetylpyruvate <-> Pyruvate + Acetate